# DeoR regulon

Organism: Escherichia coli str. K-12 substr. MG1655
Source: RegPrecise 3
Regulator type: Transcription factor
Regulation mode: repressor
Size: 7 genes in 4 operons
Method: comparative genomics reconstruction; positions are relative to the first gene's start codon

Regulated operons:
- tsx. Site: TGTTACTCTGCTTACA at -247 (score 4.5). Genes: tsx (b0411): nucleoside-specific channel-forming protein.
- nupG. Sites: TGTTATCCACATCACA at -163 (score 4.9); TGATAGAATCCCATCA at -78 (score 4.6). Genes: nupG (b2964): nucleoside transporter, MFS family.
- deoC-deoA-deoB-deoD. Site: TGTTAGAATACTAACA at -60 (score 6). Genes: deoC (b4381): deoxyribose-phosphate aldolase; deoA (b4382): thymidine phosphorylase; deoB (b4383): phosphopentomutase; deoD (b4384): purine-nucleoside phosphorylase.
- nupC. Site: TGTTAGCACATTTACA at -180 (score 4.4). Genes: nupC (b2393): nucleoside transporter, NUP family.

Biological process: Deoxyribonucleoside utilization
Regulator family: DeoR
Regulator locus tag: b0840
Regulog: DeoR - Enterobacteriales
